Ozone (part 34 of 46)
Homo sapiens, Comparative Toxicogenomics Database, MeSH D010126

- [Acrolein co-treated with methacrylaldehyde co-treated with alpha-pinene co-treated with Ozone] results in increased oxidation of SHQ1 mRNA (PMID 32699268)
- [Air Pollutants results in increased abundance of [Acrolein co-treated with methacrylaldehyde co-treated with alpha-pinene co-treated with Ozone]] which results in increased oxidation of SHQ1 mRNA (PMID 32699268)
- [Volatile Organic Compounds co-treated with Ozone] results in increased oxidation of SHQ1 mRNA (PMID 32699268)
- [Air Pollutants results in increased abundance of Ozone] which affects the expression of SIAH1 mRNA (PMID 35430440)
- [Air Pollutants results in increased abundance of Ozone] which results in increased expression of SIGLEC10 mRNA (PMID 26035830)
- [Air Pollutants results in increased abundance of Ozone] which affects the expression of SIGLEC8 mRNA (PMID 35430440)
- [Air Pollutants results in increased abundance of Ozone] which affects the expression of SIK3 mRNA (PMID 35430440)
- [Air Pollutants results in increased abundance of Ozone] which affects the expression of SIMC1 mRNA (PMID 35430440)
- [Air Pollutants results in increased abundance of Ozone] which affects the expression of SIN3A mRNA (PMID 35430440)
- [Air Pollutants results in increased abundance of Ozone] which affects the expression of SIN3B mRNA (PMID 35430440)
- [Acrolein co-treated with methacrylaldehyde co-treated with alpha-pinene co-treated with Ozone] results in decreased expression of and results in increased oxidation of SIPA1 mRNA (PMID 32699268)
- [Air Pollutants results in increased abundance of [Acrolein co-treated with methacrylaldehyde co-treated with alpha-pinene co-treated with Ozone]] which results in decreased expression of and results in increased oxidation of SIPA1 mRNA (PMID 32699268)
- [Air Pollutants results in increased abundance of Ozone] which affects the expression of SIPA1 mRNA (PMID 35430440)
- [Volatile Organic Compounds co-treated with Ozone] results in decreased expression of and results in increased oxidation of SIPA1 mRNA (PMID 32699268)
- [Acrolein co-treated with methacrylaldehyde co-treated with alpha-pinene co-treated with Ozone] results in decreased expression of SIPA1L1 mRNA (PMID 32699268)
- [Air Pollutants results in increased abundance of [Acrolein co-treated with methacrylaldehyde co-treated with alpha-pinene co-treated with Ozone]] which results in decreased expression of SIPA1L1 mRNA (PMID 32699268)
- [Air Pollutants results in increased abundance of Ozone] which affects the expression of SIPA1L1 mRNA (PMID 35430440)
- [Volatile Organic Compounds co-treated with Ozone] results in decreased expression of SIPA1L1 mRNA (PMID 32699268)
- [Air Pollutants results in increased abundance of Ozone] which affects the expression of SIRT6 mRNA (PMID 35430440)
- [Acrolein co-treated with methacrylaldehyde co-treated with alpha-pinene co-treated with Ozone] results in decreased expression of SIRT7 mRNA (PMID 32699268)
- [Air Pollutants results in increased abundance of [Acrolein co-treated with methacrylaldehyde co-treated with alpha-pinene co-treated with Ozone]] which results in decreased expression of SIRT7 mRNA (PMID 32699268)
- [Air Pollutants results in increased abundance of Ozone] which affects the expression of SIRT7 mRNA (PMID 35430440)
- [Volatile Organic Compounds co-treated with Ozone] results in decreased expression of SIRT7 mRNA (PMID 32699268)
- [Acrolein co-treated with methacrylaldehyde co-treated with alpha-pinene co-treated with Ozone] results in increased oxidation of SIVA1 mRNA (PMID 32699268)
- [Air Pollutants results in increased abundance of [Acrolein co-treated with methacrylaldehyde co-treated with alpha-pinene co-treated with Ozone]] which results in increased oxidation of SIVA1 mRNA (PMID 32699268)
- [Air Pollutants results in increased abundance of Ozone] which affects the expression of SIVA1 mRNA (PMID 35430440)
- [Volatile Organic Compounds co-treated with Ozone] results in increased oxidation of SIVA1 mRNA (PMID 32699268)
- [[Ozone results in increased oxidation of dimethylselenide] which results in increased expression of SKAP1-AS1 mRNA] which results in increased expression of SKAP1 mRNA (PMID 33656867)
- [Ozone results in increased oxidation of dimethylselenide] which results in increased expression of SKAP1-AS1 mRNA (PMID 33656867)
- [Air Pollutants results in increased abundance of Ozone] which affects the expression of SKI mRNA (PMID 35430440)
- [Acrolein co-treated with methacrylaldehyde co-treated with alpha-pinene co-treated with Ozone] results in increased expression of SKIC8 mRNA (PMID 32699268)
- [Air Pollutants results in increased abundance of [Acrolein co-treated with methacrylaldehyde co-treated with alpha-pinene co-treated with Ozone]] which results in increased expression of SKIC8 mRNA (PMID 32699268)
- [Volatile Organic Compounds co-treated with Ozone] results in increased expression of SKIC8 mRNA (PMID 32699268)
- [Air Pollutants results in increased abundance of Ozone] which affects the expression of SKIV2L mRNA (PMID 35430440)
- [Aripiprazole co-treated with Ozone] results in increased expression of SLAMF6 mRNA (PMID 31476115)
- [Air Pollutants results in increased abundance of Ozone] which affects the expression of SLC11A1 mRNA (PMID 35430440)
- [Air Pollutants results in increased abundance of Ozone] which affects the expression of SLC12A4 mRNA (PMID 35430440)
- [Air Pollutants results in increased abundance of Ozone] which affects the expression of SLC12A9 mRNA (PMID 35430440)
- [Air Pollutants results in increased abundance of Ozone] which affects the expression of SLC15A2 mRNA (PMID 35430440)
- [Air Pollutants results in increased abundance of Ozone] which affects the expression of SLC15A3 mRNA (PMID 35430440)
- [Air Pollutants results in increased abundance of Ozone] which affects the expression of SLC16A14 mRNA (PMID 35430440)
- [Acrolein co-treated with methacrylaldehyde co-treated with alpha-pinene co-treated with Ozone] results in decreased expression of SLC16A3 mRNA (PMID 32699268)
- [Air Pollutants results in increased abundance of [Acrolein co-treated with methacrylaldehyde co-treated with alpha-pinene co-treated with Ozone]] which results in decreased expression of SLC16A3 mRNA (PMID 32699268)
- [Air Pollutants results in increased abundance of Ozone] which affects the expression of SLC16A3 mRNA (PMID 35430440)
- [Volatile Organic Compounds co-treated with Ozone] results in decreased expression of SLC16A3 mRNA (PMID 32699268)
- [Acrolein co-treated with methacrylaldehyde co-treated with alpha-pinene co-treated with Ozone] results in increased expression of SLC16A4 mRNA (PMID 32699268)
- [Air Pollutants results in increased abundance of [Acrolein co-treated with methacrylaldehyde co-treated with alpha-pinene co-treated with Ozone]] which results in increased expression of SLC16A4 mRNA (PMID 32699268)
- [Volatile Organic Compounds co-treated with Ozone] results in increased expression of SLC16A4 mRNA (PMID 32699268)
- [Air Pollutants results in increased abundance of Ozone] which affects the expression of SLC16A5 mRNA (PMID 35430440)
- [Acrolein co-treated with methacrylaldehyde co-treated with alpha-pinene co-treated with Ozone] results in decreased expression of SLC16A6 mRNA (PMID 32699268)
- [Air Pollutants results in increased abundance of [Acrolein co-treated with methacrylaldehyde co-treated with alpha-pinene co-treated with Ozone]] which results in decreased expression of SLC16A6 mRNA (PMID 32699268)
- [Volatile Organic Compounds co-treated with Ozone] results in decreased expression of SLC16A6 mRNA (PMID 32699268)
- [Acrolein co-treated with methacrylaldehyde co-treated with alpha-pinene co-treated with Ozone] results in decreased expression of SLC16A7 mRNA (PMID 32699268)
- [Air Pollutants results in increased abundance of [Acrolein co-treated with methacrylaldehyde co-treated with alpha-pinene co-treated with Ozone]] which results in decreased expression of SLC16A7 mRNA (PMID 32699268)
- [Volatile Organic Compounds co-treated with Ozone] results in decreased expression of SLC16A7 mRNA (PMID 32699268)
- [Air Pollutants results in increased abundance of Ozone] which affects the expression of SLC19A1 mRNA (PMID 35430440)
- [Acrolein co-treated with methacrylaldehyde co-treated with alpha-pinene co-treated with Ozone] results in increased oxidation of SLC20A1 mRNA (PMID 32699268)
- [Air Pollutants results in increased abundance of [Acrolein co-treated with methacrylaldehyde co-treated with alpha-pinene co-treated with Ozone]] which results in increased oxidation of SLC20A1 mRNA (PMID 32699268)
- [Air Pollutants results in increased abundance of Ozone] which affects the expression of SLC20A1 mRNA (PMID 35430440)
- [Volatile Organic Compounds co-treated with Ozone] results in increased oxidation of SLC20A1 mRNA (PMID 32699268)
- [Acrolein co-treated with methacrylaldehyde co-treated with alpha-pinene co-treated with Ozone] results in increased expression of SLC20A2 mRNA (PMID 32699268)
- [Air Pollutants results in increased abundance of [Acrolein co-treated with methacrylaldehyde co-treated with alpha-pinene co-treated with Ozone]] which results in increased expression of SLC20A2 mRNA (PMID 32699268)
- [Volatile Organic Compounds co-treated with Ozone] results in increased expression of SLC20A2 mRNA (PMID 32699268)
- [Air Pollutants results in increased abundance of Ozone] which affects the expression of SLC22A1 mRNA (PMID 35430440)
- [Air Pollutants results in increased abundance of Ozone] which affects the expression of SLC22A15 mRNA (PMID 35430440)
- [Air Pollutants results in increased abundance of Ozone] which affects the expression of SLC22A4 mRNA (PMID 35430440)
- [Air Pollutants results in increased abundance of Ozone] which affects the expression of SLC22A5 mRNA (PMID 35430440)
- [Acrolein co-treated with methacrylaldehyde co-treated with alpha-pinene co-treated with Ozone] results in increased expression of SLC24A1 mRNA (PMID 32699268)
- [Air Pollutants results in increased abundance of [Acrolein co-treated with methacrylaldehyde co-treated with alpha-pinene co-treated with Ozone]] which results in increased expression of SLC24A1 mRNA (PMID 32699268)
- [Volatile Organic Compounds co-treated with Ozone] results in increased expression of SLC24A1 mRNA (PMID 32699268)
- [Acrolein co-treated with methacrylaldehyde co-treated with alpha-pinene co-treated with Ozone] results in increased oxidation of SLC25A13 mRNA (PMID 32699268)
- [Air Pollutants results in increased abundance of [Acrolein co-treated with methacrylaldehyde co-treated with alpha-pinene co-treated with Ozone]] which results in increased oxidation of SLC25A13 mRNA (PMID 32699268)
- [Volatile Organic Compounds co-treated with Ozone] results in increased oxidation of SLC25A13 mRNA (PMID 32699268)
- [Acrolein co-treated with methacrylaldehyde co-treated with alpha-pinene co-treated with Ozone] results in increased oxidation of SLC25A22 mRNA (PMID 32699268)
- [Air Pollutants results in increased abundance of [Acrolein co-treated with methacrylaldehyde co-treated with alpha-pinene co-treated with Ozone]] which results in increased oxidation of SLC25A22 mRNA (PMID 32699268)
- [Air Pollutants results in increased abundance of Ozone] which affects the expression of SLC25A22 mRNA (PMID 35430440)
- [Volatile Organic Compounds co-treated with Ozone] results in increased oxidation of SLC25A22 mRNA (PMID 32699268)
- [Acrolein co-treated with methacrylaldehyde co-treated with alpha-pinene co-treated with Ozone] results in decreased expression of SLC25A25 mRNA (PMID 32699268)
- [Air Pollutants results in increased abundance of [Acrolein co-treated with methacrylaldehyde co-treated with alpha-pinene co-treated with Ozone]] which results in decreased expression of SLC25A25 mRNA (PMID 32699268)
- [Volatile Organic Compounds co-treated with Ozone] results in decreased expression of SLC25A25 mRNA (PMID 32699268)
- [Acrolein co-treated with methacrylaldehyde co-treated with alpha-pinene co-treated with Ozone] results in increased expression of SLC25A3 mRNA (PMID 32699268)
- [Acrolein co-treated with methacrylaldehyde co-treated with Ozone] results in decreased expression of SLC25A3 mRNA (PMID 32845096)
- [Air Pollutants results in increased abundance of [Acrolein co-treated with methacrylaldehyde co-treated with alpha-pinene co-treated with Ozone]] which results in increased expression of SLC25A3 mRNA (PMID 32699268)
- [Volatile Organic Compounds co-treated with Ozone] results in increased expression of SLC25A3 mRNA (PMID 32699268)
- [Acrolein co-treated with methacrylaldehyde co-treated with alpha-pinene co-treated with Ozone] results in decreased expression of SLC25A32 mRNA (PMID 32699268)
- [Air Pollutants results in increased abundance of [Acrolein co-treated with methacrylaldehyde co-treated with alpha-pinene co-treated with Ozone]] which results in decreased expression of SLC25A32 mRNA (PMID 32699268)
- [Volatile Organic Compounds co-treated with Ozone] results in decreased expression of SLC25A32 mRNA (PMID 32699268)
- [Air Pollutants results in increased abundance of Ozone] which affects the expression of SLC25A34 mRNA (PMID 35430440)
- [[Ozone results in increased oxidation of dimethylselenide] which results in decreased expression of SLC25A34-AS1 mRNA] which results in increased expression of SLC25A34 mRNA (PMID 33656867)
- [Ozone results in increased oxidation of dimethylselenide] which results in decreased expression of SLC25A34-AS1 mRNA (PMID 33656867)
- [Acrolein co-treated with methacrylaldehyde co-treated with alpha-pinene co-treated with Ozone] results in increased oxidation of SLC25A36 mRNA (PMID 32699268)
- [Air Pollutants results in increased abundance of [Acrolein co-treated with methacrylaldehyde co-treated with alpha-pinene co-treated with Ozone]] which results in increased oxidation of SLC25A36 mRNA (PMID 32699268)
- [Volatile Organic Compounds co-treated with Ozone] results in increased oxidation of SLC25A36 mRNA (PMID 32699268)
- [Acrolein co-treated with methacrylaldehyde co-treated with alpha-pinene co-treated with Ozone] results in decreased expression of SLC25A37 mRNA (PMID 32699268)
- [Air Pollutants results in increased abundance of [Acrolein co-treated with methacrylaldehyde co-treated with alpha-pinene co-treated with Ozone]] which results in decreased expression of SLC25A37 mRNA (PMID 32699268)
- [Volatile Organic Compounds co-treated with Ozone] results in decreased expression of SLC25A37 mRNA (PMID 32699268)
- [Air Pollutants results in increased abundance of Ozone] which affects the expression of SLC25A38 mRNA (PMID 35430440)
- [Acrolein co-treated with methacrylaldehyde co-treated with Ozone] results in increased oxidation of SLC25A39 mRNA (PMID 32845096)
- [Acrolein co-treated with methacrylaldehyde co-treated with alpha-pinene co-treated with Ozone] results in decreased expression of SLC25A44 mRNA (PMID 32699268)
- [Air Pollutants results in increased abundance of [Acrolein co-treated with methacrylaldehyde co-treated with alpha-pinene co-treated with Ozone]] which results in decreased expression of SLC25A44 mRNA (PMID 32699268)
- [Volatile Organic Compounds co-treated with Ozone] results in decreased expression of SLC25A44 mRNA (PMID 32699268)
- [Acrolein co-treated with methacrylaldehyde co-treated with Ozone] results in increased oxidation of SLC25A46 mRNA (PMID 32845096)
- [Acrolein co-treated with methacrylaldehyde co-treated with alpha-pinene co-treated with Ozone] results in increased oxidation of SLC25A5 mRNA (PMID 32699268)
- [Air Pollutants results in increased abundance of [Acrolein co-treated with methacrylaldehyde co-treated with alpha-pinene co-treated with Ozone]] which results in increased oxidation of SLC25A5 mRNA (PMID 32699268)
- [Volatile Organic Compounds co-treated with Ozone] results in increased oxidation of SLC25A5 mRNA (PMID 32699268)
- [Acrolein co-treated with methacrylaldehyde co-treated with alpha-pinene co-treated with Ozone] results in increased expression of SLC26A11 mRNA (PMID 32699268)
- [Air Pollutants results in increased abundance of [Acrolein co-treated with methacrylaldehyde co-treated with alpha-pinene co-treated with Ozone]] which results in increased expression of SLC26A11 mRNA (PMID 32699268)
- [Volatile Organic Compounds co-treated with Ozone] results in increased expression of SLC26A11 mRNA (PMID 32699268)
- [Acrolein co-treated with methacrylaldehyde co-treated with alpha-pinene co-treated with Ozone] results in increased oxidation of SLC26A6 mRNA (PMID 32699268)
- [Air Pollutants results in increased abundance of [Acrolein co-treated with methacrylaldehyde co-treated with alpha-pinene co-treated with Ozone]] which results in increased oxidation of SLC26A6 mRNA (PMID 32699268)
- [Volatile Organic Compounds co-treated with Ozone] results in increased oxidation of SLC26A6 mRNA (PMID 32699268)
- [Air Pollutants results in increased abundance of Ozone] which affects the expression of SLC27A4 mRNA (PMID 35430440)
- [Acrolein co-treated with methacrylaldehyde co-treated with alpha-pinene co-treated with Ozone] results in decreased expression of SLC29A1 mRNA (PMID 32699268)
- [Acrolein co-treated with methacrylaldehyde co-treated with Ozone] results in decreased expression of SLC29A1 mRNA (PMID 32845096)
- [Air Pollutants results in increased abundance of [Acrolein co-treated with methacrylaldehyde co-treated with alpha-pinene co-treated with Ozone]] which results in decreased expression of SLC29A1 mRNA (PMID 32699268)
- [Air Pollutants results in increased abundance of Ozone] which affects the expression of SLC29A1 mRNA (PMID 35430440)
- [Volatile Organic Compounds co-treated with Ozone] results in decreased expression of SLC29A1 mRNA (PMID 32699268)
- [Acrolein co-treated with methacrylaldehyde co-treated with alpha-pinene co-treated with Ozone] results in increased expression of SLC29A2 mRNA (PMID 32699268)
- [Air Pollutants results in increased abundance of [Acrolein co-treated with methacrylaldehyde co-treated with alpha-pinene co-treated with Ozone]] which results in increased expression of SLC29A2 mRNA (PMID 32699268)
- [Volatile Organic Compounds co-treated with Ozone] results in increased expression of SLC29A2 mRNA (PMID 32699268)
- [Air Pollutants results in increased abundance of Ozone] which affects the expression of SLC2A13 mRNA (PMID 35430440)
- [Air Pollutants results in increased abundance of Ozone] which affects the expression of SLC2A4RG mRNA (PMID 35430440)
- [Acrolein co-treated with methacrylaldehyde co-treated with alpha-pinene co-treated with Ozone] results in increased oxidation of SLC30A6 mRNA (PMID 32699268)
- [Air Pollutants results in increased abundance of [Acrolein co-treated with methacrylaldehyde co-treated with alpha-pinene co-treated with Ozone]] which results in increased oxidation of SLC30A6 mRNA (PMID 32699268)
- [Volatile Organic Compounds co-treated with Ozone] results in increased oxidation of SLC30A6 mRNA (PMID 32699268)
- [Acrolein co-treated with methacrylaldehyde co-treated with alpha-pinene co-treated with Ozone] results in increased oxidation of SLC35A1 mRNA (PMID 32699268)
- [Air Pollutants results in increased abundance of [Acrolein co-treated with methacrylaldehyde co-treated with alpha-pinene co-treated with Ozone]] which results in increased oxidation of SLC35A1 mRNA (PMID 32699268)
- [Volatile Organic Compounds co-treated with Ozone] results in increased oxidation of SLC35A1 mRNA (PMID 32699268)
- [Air Pollutants results in increased abundance of Ozone] which affects the expression of SLC35A2 mRNA (PMID 35430440)
- [Acrolein co-treated with methacrylaldehyde co-treated with alpha-pinene co-treated with Ozone] results in increased oxidation of SLC35B2 mRNA (PMID 32699268)
- [Air Pollutants results in increased abundance of [Acrolein co-treated with methacrylaldehyde co-treated with alpha-pinene co-treated with Ozone]] which results in increased oxidation of SLC35B2 mRNA (PMID 32699268)
- [Volatile Organic Compounds co-treated with Ozone] results in increased oxidation of SLC35B2 mRNA (PMID 32699268)
- [Acrolein co-treated with methacrylaldehyde co-treated with alpha-pinene co-treated with Ozone] results in increased oxidation of SLC35E1 mRNA (PMID 32699268)
- [Air Pollutants results in increased abundance of [Acrolein co-treated with methacrylaldehyde co-treated with alpha-pinene co-treated with Ozone]] which results in increased oxidation of SLC35E1 mRNA (PMID 32699268)
- [Volatile Organic Compounds co-treated with Ozone] results in increased oxidation of SLC35E1 mRNA (PMID 32699268)
- [Acrolein co-treated with methacrylaldehyde co-treated with alpha-pinene co-treated with Ozone] results in increased oxidation of SLC35F5 mRNA (PMID 32699268)
- [Air Pollutants results in increased abundance of [Acrolein co-treated with methacrylaldehyde co-treated with alpha-pinene co-treated with Ozone]] which results in increased oxidation of SLC35F5 mRNA (PMID 32699268)
- [Volatile Organic Compounds co-treated with Ozone] results in increased oxidation of SLC35F5 mRNA (PMID 32699268)
- [Acrolein co-treated with methacrylaldehyde co-treated with alpha-pinene co-treated with Ozone] results in decreased expression of and results in increased oxidation of SLC37A3 mRNA (PMID 32699268)
- [Air Pollutants results in increased abundance of [Acrolein co-treated with methacrylaldehyde co-treated with alpha-pinene co-treated with Ozone]] which results in decreased expression of and results in increased oxidation of SLC37A3 mRNA (PMID 32699268)
- [Volatile Organic Compounds co-treated with Ozone] results in decreased expression of and results in increased oxidation of SLC37A3 mRNA (PMID 32699268)
- [Acrolein co-treated with methacrylaldehyde co-treated with alpha-pinene co-treated with Ozone] affects the expression of SLC37A4 mRNA (PMID 32699268)
- [Air Pollutants results in increased abundance of [Acrolein co-treated with methacrylaldehyde co-treated with alpha-pinene co-treated with Ozone]] which affects the expression of SLC37A4 mRNA (PMID 32699268)
- [Volatile Organic Compounds co-treated with Ozone] affects the expression of SLC37A4 mRNA (PMID 32699268)
- [Acrolein co-treated with methacrylaldehyde co-treated with Ozone] results in increased expression of SLC38A10 mRNA (PMID 32845096)
- [Air Pollutants results in increased abundance of Ozone] which affects the expression of SLC38A10 mRNA (PMID 35430440)
- [Acrolein co-treated with methacrylaldehyde co-treated with alpha-pinene co-treated with Ozone] results in decreased expression of SLC38A12 mRNA (PMID 32699268)
- [Air Pollutants results in increased abundance of [Acrolein co-treated with methacrylaldehyde co-treated with alpha-pinene co-treated with Ozone]] which results in decreased expression of SLC38A12 mRNA (PMID 32699268)
- [Volatile Organic Compounds co-treated with Ozone] results in decreased expression of SLC38A12 mRNA (PMID 32699268)
- [Acrolein co-treated with methacrylaldehyde co-treated with alpha-pinene co-treated with Ozone] affects the expression of SLC38A2 mRNA (PMID 32699268)
- [Air Pollutants results in increased abundance of [Acrolein co-treated with methacrylaldehyde co-treated with alpha-pinene co-treated with Ozone]] which affects the expression of SLC38A2 mRNA (PMID 32699268)
- [Volatile Organic Compounds co-treated with Ozone] affects the expression of SLC38A2 mRNA (PMID 32699268)
- [Acrolein co-treated with methacrylaldehyde co-treated with alpha-pinene co-treated with Ozone] results in increased oxidation of SLC38A5 mRNA (PMID 32699268)
- [Air Pollutants results in increased abundance of [Acrolein co-treated with methacrylaldehyde co-treated with alpha-pinene co-treated with Ozone]] which results in increased oxidation of SLC38A5 mRNA (PMID 32699268)
- [Volatile Organic Compounds co-treated with Ozone] results in increased oxidation of SLC38A5 mRNA (PMID 32699268)
- [Acrolein co-treated with methacrylaldehyde co-treated with alpha-pinene co-treated with Ozone] results in increased oxidation of SLC39A10 mRNA (PMID 32699268)
- [Air Pollutants results in increased abundance of [Acrolein co-treated with methacrylaldehyde co-treated with alpha-pinene co-treated with Ozone]] which results in increased oxidation of SLC39A10 mRNA (PMID 32699268)
- [Air Pollutants results in increased abundance of Ozone] which affects the expression of SLC39A10 mRNA (PMID 35430440)
- [Volatile Organic Compounds co-treated with Ozone] results in increased oxidation of SLC39A10 mRNA (PMID 32699268)
- [Acrolein co-treated with methacrylaldehyde co-treated with alpha-pinene co-treated with Ozone] results in increased expression of SLC39A9 mRNA (PMID 32699268)
- [Air Pollutants results in increased abundance of [Acrolein co-treated with methacrylaldehyde co-treated with alpha-pinene co-treated with Ozone]] which results in increased expression of SLC39A9 mRNA (PMID 32699268)
- [Volatile Organic Compounds co-treated with Ozone] results in increased expression of SLC39A9 mRNA (PMID 32699268)
- [Acrolein co-treated with methacrylaldehyde co-treated with alpha-pinene co-treated with Ozone] results in decreased expression of SLC3A2 mRNA (PMID 32699268)
- [Air Pollutants results in increased abundance of [Acrolein co-treated with methacrylaldehyde co-treated with alpha-pinene co-treated with Ozone]] which results in decreased expression of SLC3A2 mRNA (PMID 32699268)
- [Air Pollutants results in increased abundance of Ozone] which affects the expression of SLC3A2 mRNA (PMID 35430440)
- [Volatile Organic Compounds co-treated with Ozone] results in decreased expression of SLC3A2 mRNA (PMID 32699268)
- [Air Pollutants results in increased abundance of Ozone] which affects the expression of SLC43A2 mRNA (PMID 35430440)
- [Acrolein co-treated with methacrylaldehyde co-treated with alpha-pinene co-treated with Ozone] results in increased oxidation of SLC43A3 mRNA (PMID 32699268)
- [Acrolein co-treated with methacrylaldehyde co-treated with Ozone] results in increased oxidation of SLC43A3 mRNA (PMID 32845096)
- [Air Pollutants results in increased abundance of [Acrolein co-treated with methacrylaldehyde co-treated with alpha-pinene co-treated with Ozone]] which results in increased oxidation of SLC43A3 mRNA (PMID 32699268)
- [Air Pollutants results in increased abundance of Ozone] which affects the expression of SLC43A3 mRNA (PMID 35430440)
- [Volatile Organic Compounds co-treated with Ozone] results in increased oxidation of SLC43A3 mRNA (PMID 32699268)
- [Acrolein co-treated with methacrylaldehyde co-treated with alpha-pinene co-treated with Ozone] results in increased oxidation of SLC44A1 mRNA (PMID 32699268)
- [Air Pollutants results in increased abundance of [Acrolein co-treated with methacrylaldehyde co-treated with alpha-pinene co-treated with Ozone]] which results in increased oxidation of SLC44A1 mRNA (PMID 32699268)
- [Volatile Organic Compounds co-treated with Ozone] results in increased oxidation of SLC44A1 mRNA (PMID 32699268)
- [Air Pollutants results in increased abundance of Ozone] which affects the expression of SLC45A4 mRNA (PMID 35430440)
- [Air Pollutants results in increased abundance of Ozone] which affects the expression of SLC4A2 mRNA (PMID 35430440)
- [Acrolein co-treated with methacrylaldehyde co-treated with alpha-pinene co-treated with Ozone] results in decreased expression of SLC4A7 mRNA (PMID 32699268)
- [Air Pollutants results in increased abundance of [Acrolein co-treated with methacrylaldehyde co-treated with alpha-pinene co-treated with Ozone]] which results in decreased expression of SLC4A7 mRNA (PMID 32699268)
- [Volatile Organic Compounds co-treated with Ozone] results in decreased expression of SLC4A7 mRNA (PMID 32699268)
- [Acrolein co-treated with methacrylaldehyde co-treated with alpha-pinene co-treated with Ozone] affects the expression of SLC52A2 mRNA (PMID 32699268)
- [Air Pollutants results in increased abundance of [Acrolein co-treated with methacrylaldehyde co-treated with alpha-pinene co-treated with Ozone]] which affects the expression of SLC52A2 mRNA (PMID 32699268)
- [Volatile Organic Compounds co-treated with Ozone] affects the expression of SLC52A2 mRNA (PMID 32699268)
- [Air Pollutants results in increased abundance of Ozone] which affects the expression of SLC67A1 mRNA (PMID 35430440)
- [Acrolein co-treated with methacrylaldehyde co-treated with alpha-pinene co-treated with Ozone] results in increased expression of SLC67A2 mRNA (PMID 32699268)
- [Air Pollutants results in increased abundance of [Acrolein co-treated with methacrylaldehyde co-treated with alpha-pinene co-treated with Ozone]] which results in increased expression of SLC67A2 mRNA (PMID 32699268)
- [Volatile Organic Compounds co-treated with Ozone] results in increased expression of SLC67A2 mRNA (PMID 32699268)
- [Acrolein co-treated with methacrylaldehyde co-treated with alpha-pinene co-treated with Ozone] results in increased oxidation of SLC6A6 mRNA (PMID 32699268)
- [Air Pollutants results in increased abundance of [Acrolein co-treated with methacrylaldehyde co-treated with alpha-pinene co-treated with Ozone]] which results in increased oxidation of SLC6A6 mRNA (PMID 32699268)
- [Air Pollutants results in increased abundance of Ozone] which affects the expression of SLC6A6 mRNA (PMID 35430440)
- [Volatile Organic Compounds co-treated with Ozone] results in increased oxidation of SLC6A6 mRNA (PMID 32699268)
- [Air Pollutants results in increased abundance of Ozone] which affects the expression of SLC75A1 mRNA (PMID 35430440)
- [Acrolein co-treated with methacrylaldehyde co-treated with alpha-pinene co-treated with Ozone] results in decreased expression of SLC7A11 mRNA (PMID 32699268)
- [Air Pollutants results in increased abundance of [Acrolein co-treated with methacrylaldehyde co-treated with alpha-pinene co-treated with Ozone]] which results in decreased expression of SLC7A11 mRNA (PMID 32699268)
